Canonical Wnt pathway regulates gene expression by modulating Beta-catenin levels
Baicalin increases hair follicle development by increasing canonical Wnt/β-catenin signaling and activating dermal papillar cells in mice. Fei Xing, et al. Int J Mol Med. 2018 Apr;41(4):2079-2085. PMC5810219, Figure 5

The canonical Wnt pathway regulates gene expression by modulating β-catenin levels. (A) In the absence of Wnt ligands, the Axin/CK1α/APC/GSK3β degradation complex binds and phosphorylates cytoplasmic β-catenin, leading to ubiquitin-dependent degradation of β-catenin. This prevents the accumulation of β-catenin and keeps Wnt pathway target gene expression switched off. (B) Upon binding of extracellular Wnt ligands to transmembrane frizzled receptors and the co-receptors LRP5/6, the Axin/CK1α/APC/GSK3β degradation complex is diverted to the plasma membrane and binds to LRP5/6. Wnt ligand binding also causes disheveled to interact with frizzled receptors and LRP5/6. Phosphorylated LRP5/6 and disheveled then sequester and induce phosphorylation of the Axin/CK1α/APC/GSK3β degradation complex, which inhibits its ability to phosphorylate β-catenin, leading to β-catenin stabilization and accumulation in the cytoplasm. Accumulated β-catenin is then able to translocate into the nucleus and bind to TCF/LEF, activating the expression of the Wnt pathway target genes. CK, casein kinase; APC, adenomatous polyposis coli; GSK, glycogen synthase kinase; LRP, low-density lipoprotein receptor; TCF, transcription factor; LEF, lymphoid enhancing binding factor.

Candidate Homo sapiens genes, from OCR of the figure and alias matching: FZD7, LRP6, LRP5, APC, CTNNB1, LEF1
